Curated chemical-gene interactions, Comparative Toxicogenomics Database
Organism: organism not stated

The compound results in decreased expression of:
- PTGS1 (PMID 21414306)

Compound: 1-((4,5-bis(4-methoxyphenyl)-2-thiazoyl)carbonyl)-4-methylpiperazine (MeSH C085131)
